Data on one enzyme class from the literature (BRENDA)

Natural substrates and products:
- catalyses the formation of a fatty alcohol from an acyl-CoA; Arabidopsis thaliana [Doan 2009]
- tetradecanoyl-CoA + NADPH + H+ -> tetradecanal + CoA + NADP+; Photobacterium phosphoreum, Photobacterium leiognathi, Acinetobacter sp. [Wall 1986a, Riendeau 1982, Rodriguez 1988, Lee 1997, Ishige 2002, Rodriguez 1986, Wall 1986b, Rodriguez 1983, Riendeau 1981]

Substrates and products:
- enzyme only utilizes very long chain fatty acyl-CoAs as substrates, with activity on C26 > C24 > C22 > C20, but no activity on C18 and C16, enzyme is capable of using NADPH and NADH as electron donors, but prefers NADPH to NADH; Cryptosporidium parvum [Zhu 2010]
- in contrast to other prokaryotes, the enzyme performs the two reduction steps from acyl-CoA to fatty alcohol in a single step which is typical for eukaryotes; Marinobacter nauticus [Hofvander 2011]
- no activity observed on 18:2n-6 and 18:3n-3; Apis mellifera [Teerawanichpan 2010]
- no reaction product detected with NADH or free fatty acids; Marinobacter nauticus [Willis 2011]
- shorter acyl chains than 16 carbon are less effectively utilized and with these substrates substantial amounts of both free fatty acids and fatty aldehyde are formed; Marinobacter nauticus [Hofvander 2011]
- substrates with carbon chain lengths shorter thah 8 do not show any activity; Acinetobacter sp., Acinetobacter sp. M-1 [Ishige 2002]
- a long-chain acyl-CoA + NADPH + H+ -> a long-chain aldehyde + CoA + NADP+; Cryptosporidium parvum [Zhu 2010]
- a long-chain fatty acyl-CoA + NADPH + H+ -> a long-chain aldehyde + CoA + NADP+ (AmFAR1 converts saturated fatty acids ranging from 16 to 22 carbon chains to their corresponding alcohols with the highest conversion efficiency shown on 18:0, AmFAR1 also shows some activities on ricinoleic acid, 16:1n-7 and 18:1n-9; product: aldehyde intermediate is immediately reduced to the corresponding alcohol); Apis mellifera [Teerawanichpan 2010]
- arachidonoyl-CoA + NADPH + H+ -> (5Z,8Z,11Z,14Z)-icosa-5,8,11,14-tetraenal + CoA + NADP+ (product: further reduction of (5Z,8Z,11Z,14Z)-icosa-5,8,11,14-tetraenal into the corresponding (5Z,8Z,11Z,14Z)-icosa-5,8,11,14-tetraen-1-ol); Marinobacter nauticus [Willis 2011]
- arachidoyl-CoA + NADP+ -> eicosanal + CoA + NADPH (29% of the activity with NADPH); Acinetobacter sp., Acinetobacter sp. M-1 [Ishige 2002]
- erucoyl-CoA + NADPH + H+ -> (13Z)-docos-13-enal + CoA + NADP+ (erucoyl-CoA i.e. (13Z)-docos-13-enoyl-CoA; product: further direct reduction of (13Z)-docos-13-enal into the corresponding (13Z)-docos-13-en-1-ol); Marinobacter nauticus [Hofvander 2011]
- fatty acyl-CoA + NADPH + H+ -> fatty aldehyde + CoA + NADP+ (product: reaction intermediate, enzyme converts fatty acyl-CoA directly into the corresponding fatty alcohol by four-electron reduction, free fatty aldehyde intermediate is not accessible); Marinobacter nauticus [Willis 2011]
- hexadecanoyl-CoA + NADPH + H+ -> hexadecanal + CoA + NADP+; Pisum sativum [Vioque 1997]
- icosanoyl-CoA + NADPH + H+ -> icosanal + CoA + NADP+ (product: further direct reduction of icosanal into the corresponding icosan-1-ol); Marinobacter nauticus [Hofvander 2011]
- lauroyl-CoA + NADP+ -> dodecanal + CoA + NADPH (33% of the activity with myristoyl-CoA); Acinetobacter sp., Acinetobacter sp. M-1 [Ishige 2002]
- lauroyl-CoA + NADPH + H+ -> dodecanal + CoA + NADP+ (product: further reduction of dodecanal into the corresponding dodecan-1-ol); Marinobacter nauticus [Willis 2011]
- myristoyl-CoA + NADP+ -> ? + CoA + NADPH; Acinetobacter sp., Acinetobacter sp. M-1 [Ishige 2002]
- myristoyl-CoA + NADPH + H+ -> tetradecanal + CoA + NADP+ (product: further reduction of tetradecanal into the corresponding tetradecan-1-ol); Marinobacter nauticus [Willis 2011]
- myristoyl-CoA + NADPH -> ?; Photobacterium phosphoreum [Wall 1989]
- octanoyl-CoA + NADPH + H+ -> octanal + NADP+ (product: further reduction of octanal into the corresponding octan-1-ol); Marinobacter nauticus [Willis 2011]
- oleoyl-CoA + NADPH + H+ -> (9Z)-octadec-9-enal + CoA + NADP+ (product: further direct reduction of (9Z)-octadec-9-enal into the corresponding (9Z)-octadec-9-en-1-ol); Marinobacter nauticus [Hofvander 2011]
- oleoyl-CoA + NADPH + H+ -> (9Z)-octadec-9-enal + CoA + NADP+ (product: further reduction of (9Z)-octadec-9-enal into the corresponding (9Z)-octadec-9-en-1-ol); Marinobacter nauticus [Willis 2011]
- palmitoleoyl-CoA + NADPH + H+ -> (9Z)-hexadec-9-enal + CoA + NADP+ (product: further reduction of (9Z)-hexadec-9-enal into the corresponding (9Z)-hexadec-9-en-1-ol); Marinobacter nauticus [Willis 2011]
- palmitoyl-[acyl-carrier protein] + NADPH + H+ -> hexadecanal + [acyl-carrier protein] + NADP+ (product: further direct reduction of hexadecanal into the corresponding hexadecan-1-ol); Marinobacter nauticus [Hofvander 2011]
- palmitoyl-ACP + NADPH -> 1-hexadecanol + acyl-carrier protein + NADP+ (the recombinant acyl-CoA reductase from Simmondsia chinensis exhibits a specificty to palmitoyl-ACP and not palmitoyl-CoA when expressed in Escherichia coli); Simmondsia chinensis [Kalscheuer 2006]
- palmitoyl-CoA + NADP+ -> hexadecanal + CoA + NADPH (90% of the activity with myristoyl-CoA); Acinetobacter sp., Acinetobacter sp. M-1 [Ishige 2002]
- palmitoyl-CoA + NADPH + H+ -> hexadecanal + CoA + NADP+ (product: further direct reduction of hexadecanal into the corresponding hexadecan-1-ol); Marinobacter nauticus [Hofvander 2011]
- palmitoyl-CoA + NADPH + H+ -> hexadecanal + CoA + NADP+ (product: further reduction of hexadecanal into the corresponding hexadecan-1-ol); Marinobacter nauticus [Willis 2011]
- palmitoyl-CoA + NADPH + H+ <=> hexadecanal + CoA + NADP+; Anas platyrhynchos [Wang 1995]
- ricinoleoyl-CoA + NADPH + H+ -> (9Z,12R)-12-hydroxyoctadec-9-enal + CoA + NADP+ (ricinoleoyl-CoA i.e. (9Z,12R)-12-hydroxyoctadec-9-enoyl-CoA; product: further direct reduction of (9Z,12R)-12-hydroxyoctadec-9-enal into the corresponding (9Z,12R)-octadec-9-ene-1,12-diol); Marinobacter nauticus [Hofvander 2011]
- stearoyl-CoA + NADP+ -> octadecanal + CoA + NADPH (44% of the activity with myristoyl-CoA); Acinetobacter sp. [Ishige 2002]
- stearoyl-CoA + NADPH + H+ -> octadecanal + CoA + NADP+ (product: further direct reduction of octadecanal into the corresponding octadecan-1-ol); Marinobacter nauticus [Hofvander 2011]
- stearoyl-CoA + NADPH + H+ -> octadecanal + CoA + NADP+ (product: further reduction of octadecanal into the corresponding octadecan-1-ol); Marinobacter nauticus [Willis 2011]
- tetraeicos-cis-15-enoyl-CoA + NADPH -> tetraeicos-cis-15-en-1-ol + CoA + NADP+; Simmondsia chinensis [Metz 2000]

Cofactors:
- NADH; Pisum sativum [Vioque 1997]
- NADH (3% of NADPH activity); Photobacterium phosphoreum [Rodriguez 1986]
- NADPH; Photobacterium phosphoreum, Pisum sativum, Acinetobacter sp. [Riendeau 1982, Vioque 1997, Ishige 2002, Rodriguez 1986, Rodriguez 1983, Riendeau 1981]
- NADPH (no activity with NADH); Apis mellifera [Teerawanichpan 2010]

Activators (+):
- bovine serum albumin (2 mg per ml increases activity by more than 5 times); Anas platyrhynchos [Wang 1995]

Inhibitors (-):
- cerulenin (i.e. (2S,3R)-2,3-epoxy-4-oxy-7,10-dodecadienoylamide); Photobacterium phosphoreum [Wall 1989]

KM:
- 0.001 mM for tetradecanoyl-CoA; Photobacterium phosphoreum [Rodriguez 1986, Rodriguez 1983, Riendeau 1981]
- 0.005 mM for NADPH; Photobacterium phosphoreum [Rodriguez 1986, Rodriguez 1983]
- 0.029 mM for palmitoyl-CoA; Anas platyrhynchos [Wang 1995]
- 0.067 mM for NADPH; Anas platyrhynchos [Wang 1995]

Specific activity:
- 0.0273 µmol/min/mg (ricinoleoyl-CoA, pH 7.0, 30°C); Marinobacter nauticus [Hofvander 2011]
- 0.043 µmol/min/mg (palmitoyl-CoA, pH 7.0, 30°C); Marinobacter nauticus [Hofvander 2011]
- 0.0677 µmol/min/mg (stearoyl-CoA, pH 7.0, 30°C); Marinobacter nauticus [Hofvander 2011]
- 0.0774 µmol/min/mg (icosanoyl-CoA, pH 7.0, 30°C); Marinobacter nauticus [Hofvander 2011]
- 0.1082 µmol/min/mg (oleoyl-CoA, pH 7.0, 30°C); Marinobacter nauticus [Hofvander 2011]
- 0.9 µmol/min/mg; Pisum sativum [Vioque 1997]
- 25 µmol/min/mg; Photobacterium phosphoreum [Rodriguez 1986]
- 33 µmol/min/mg; Anas platyrhynchos [Wang 1995]

Function:
- metabolism (CpFAS1-R enzyme is part of the CpFAS1 multifunctional Type I fatty acid synthase complex with at least 21 enzymatic domains, complex is predicted to function as a fatty acyl elongase preferring long chain fatty acids as substrates); Cryptosporidium parvum [Zhu 2010]
- metabolism (enzyme is involved in the conversion of a wide range of fatty acids to their corresponding alcohols, which are the essential components of pheromones, wax esters or ether lipids); Apis mellifera [Teerawanichpan 2010]

Localisation:
- membrane; Acinetobacter sp. [Ishige 2002]
- microsome; Pisum sativum, Simmondsia chinensis [Vioque 1997, Metz 2000]
- microsome (membrane-bound enzyme); Anas platyrhynchos [Wang 1995]

Source tissue:
- AmFAR1 ubiquitously expressed in all body segments; Apis mellifera [Teerawanichpan 2010]
- flower; Arabidopsis thaliana [Doan 2009]
- head (predominance, expression level of AmFAR1 in head approximately three times higher than in thorax and abdomen); Apis mellifera [Teerawanichpan 2010]
- leaf; Pisum sativum [Vioque 1997]
- root; Arabidopsis thaliana [Doan 2009]
- stem; Arabidopsis thaliana [Doan 2009]
- uropygial gland; Anas platyrhynchos [Wang 1995]

Variants:
- C171S (acylation and specific activity similar to the wild-type); Photobacterium phosphoreum, Photobacterium leiognathi [Lee 1997]
- C279S (acylation and specific activity similar to the wild-type); Photobacterium phosphoreum, Photobacterium leiognathi [Lee 1997]
- C286S (no acylation and no activity); Photobacterium phosphoreum, Photobacterium leiognathi [Lee 1997]

Subunits:
- x * 33000, SDS-PAGE; Acinetobacter sp. [Ishige 2002]
- monomer (x * 33000, SDS-PAGE); Acinetobacter sp. [Ishige 2002]
- monomer (x * 56000, SDS-PAGE); Anas platyrhynchos [Wang 1995]
- monomer (x * 56200, SDS-PAGE); Simmondsia chinensis [Metz 2000]
- polymer (x * 57000 + x * 34000 + x * 52000, reductase, transferase and synthetase subunit of the enzyme complex, SDS-PAGE); Photobacterium phosphoreum [Rodriguez 1988]
- polymer (x * 58000 + x * 34000 + x * 50000, reductase, transferase and synthetase subunit of the enzyme complex, SDS-PAGE); Photobacterium phosphoreum [Rodriguez 1986]
- tetramer (4 * 50000-58000, reductase component of fatty acid reductase enzyme complex, SDS-PAGE); Photobacterium phosphoreum [Wall 1986a]

Molecular weight:
- 116000 Da (SDS-PAGE, in agreement with mass calculated from amino acid sequence); Marinobacter nauticus [Willis 2011]
- 140000 Da (recombinant CpFAS1-R domain as maltose binding protein fusion protein, SDS-PAGE); Cryptosporidium parvum [Zhu 2010]
- 205000-223000 Da (reductase component of fatty acid reductase enzyme complex, gel filtration, SDS-PAGE after cross-linkage with bis(sulfosuccinimidyl)suberate); Photobacterium phosphoreum [Wall 1986a]
- 33000 Da (x * 33000, SDS-PAGE); Acinetobacter sp. [Ishige 2002]
- 34000 Da (x * 57000 + x * 34000 + x * 52000, reductase, transferase and synthetase subunit of the enzyme complex, SDS-PAGE); Photobacterium phosphoreum [Rodriguez 1988]
- 34000 Da (x * 58000 + x * 34000 + x * 50000, reductase, transferase and synthetase subunit of the enzyme complex, SDS-PAGE); Photobacterium phosphoreum [Rodriguez 1986]
- 450000 Da (fatty acid reductase enzyme complex composed of synthetase (s), reductase (r) and transferase (t), molar ratio s: r: t is 1: 1: 0.5, gel filtration); Photobacterium phosphoreum [Wall 1986a]
- 50000 Da (x * 58000 + x * 34000 + x * 50000, reductase, transferase and synthetase subunit of the enzyme complex, SDS-PAGE); Photobacterium phosphoreum [Rodriguez 1986]
- 51000 Da (theoretical value, verified by SDS-PAGE); Arabidopsis thaliana [Doan 2009]
- 52000 Da (x * 57000 + x * 34000 + x * 52000, reductase, transferase and synthetase subunit of the enzyme complex, SDS-PAGE); Photobacterium phosphoreum [Rodriguez 1988]
- 55500 Da (theoretical value, verified by SDS-PAGE); Arabidopsis thaliana [Doan 2009]
- 56000 Da (theoretical value, verified by SDS-PAGE); Arabidopsis thaliana [Doan 2009]
- 56000 Da (x * 56000, SDS-PAGE); Anas platyrhynchos [Wang 1995]
- 56200 Da (x * 56200, SDS-PAGE); Simmondsia chinensis [Metz 2000]
- 57000 Da (x * 57000 + x * 34000 + x * 52000, reductase, transferase and synthetase subunit of the enzyme complex, SDS-PAGE); Photobacterium phosphoreum [Rodriguez 1988]
- 58000 Da (x * 58000 + x * 34000 + x * 50000, reductase, transferase and synthetase subunit of the enzyme complex, SDS-PAGE); Photobacterium phosphoreum [Rodriguez 1986]
- 59200 Da (calculated from sequence); Apis mellifera [Teerawanichpan 2010]
- 61600 Da (theoretical value, verified by SDS-PAGE); Arabidopsis thaliana [Doan 2009]
- 68400 Da (theoretical value, verified by SDS-PAGE, heavily degraded); Arabidopsis thaliana [Doan 2009]

pH optimum:
- 7; Marinobacter nauticus [Willis 2011]
- 7-7.5; Apis mellifera [Teerawanichpan 2010]
- 7.5; Pisum sativum [Vioque 1997]

pH range:
- 6.5-9 (activity falling dramatically below pH 6.5 and above 9.0); Marinobacter nauticus [Willis 2011]

Temperature optimum:
- 35 °C; Apis mellifera [Teerawanichpan 2010]

Temperature range:
- 15-40 °C; Apis mellifera [Teerawanichpan 2010]

Stability:
- requires thiol reducing agents for stability and activity; Photobacterium phosphoreum [Rodriguez 1986]

Storage:
- -20°C, 50 mM phosphate buffer, pH 7.0, 0.2 M NaCl, 5 mM dithiothreitol, 30-35% glycerol, 1 month; Photobacterium phosphoreum [Wall 1986b, Rodriguez 1983]
- -20°C, 50 mM phosphate buffer, pH 7.0, 0.2 M NaCl, 50 mM beta-mercaptoethanol, 30% glycerol, several months; Photobacterium phosphoreum [Rodriguez 1988, Rodriguez 1986]

Cloning:
- cloning of CpFAS1-R domain in a pMAL-c2x vector with maltose binding protein-fusion protein and expression in Escherichia coli; Cryptosporidium parvum [Zhu 2010]
- expression in Escherichia coli; Photobacterium phosphoreum, Photobacterium leiognathi, Acinetobacter sp., Simmondsia chinensis [Lee 1997, Ishige 2002, Metz 2000]
- expression in Escherichia coli BL21(DE3); Simmondsia chinensis [Kalscheuer 2006]
- heterologous expression of pYES2.1 plasmid harbouring AmFAR1 in Saccharomyces cerevisiae strain INVSc1; Apis mellifera [Teerawanichpan 2010]
- into the vector pET15b for expression in Escherichia coli Rosetta cells; Arabidopsis thaliana [Doan 2009]
- overexpression in Escherichia coli; Acinetobacter sp. [Ishige 2002]
- plasmid pHisMBPMarFAR harbouring the sequence of hypothetical protein Maqu_2220 added by His-tag and maltose binding protein transformed to Escherichia coli strain Rosetta (DE3) for heterologous protein expression; Marinobacter nauticus [Hofvander 2011]
- plasmid pPCRMALD8 containing the FACoAR from Marinobacter aquaeolei VT8 with an N-terminal maltose binding protein fusion and a C-terminal His-tag transformed into the Escherichia coli TB1 strain for protein expression; Marinobacter nauticus [Willis 2011]

Purification:
- amylose resin-based chromatography purification; Cryptosporidium parvum [Zhu 2010]
- by amylose affinity chromatography and metal affinity chromatography with nickel; Marinobacter nauticus [Willis 2011]
- partial; Photobacterium phosphoreum [Wall 1986a, Riendeau 1982, Wall 1989, Riendeau 1981]
- via fusion protein with maltose binding protein and an N-terminal His-tag fusion; Marinobacter nauticus [Hofvander 2011]

Application:
- biotechnology (production of jojoba plant wax esters); Simmondsia chinensis [Kalscheuer 2006]

Enzyme: EC 1.2.1.50: long-chain acyl-protein thioester reductase.
Synonyms: acyl coenzyme A reductase, acyl-CoA reductase, AmFAR1, CER4, CpFAS1-R, FACoAR, FAR1, FAR2, FAR3, FAR6, FAR8, fatty acyl-CoA reductase, fatty acyl-CoA reductase 1, fatty acyl-CoA reductase 2, fatty acyl-CoA reductase 3, fatty acyl-CoA reductase 6, fatty acyl-CoA reductase 8, long-chain-fatty-acyl-CoA reductase
KEGG pathways: Biosynthesis of secondary metabolites
MetaCyc pathways: bacterial bioluminescence
Protein:
- Photobacterium phosphoreum, Anas platyrhynchos, Photobacterium leiognathi, Simmondsia chinensis, Marinobacter nauticus, Cryptosporidium parvum [Wall 1986a, Riendeau 1982, Rodriguez 1988, Wang 1995, Lee 1997, Wall 1989, Rodriguez 1986, Wall 1986b, Rodriguez 1983, Riendeau 1981, Kalscheuer 2006, Willis 2011, Zhu 2010, Hofvander 2011]
- jojoba; Simmondsia chinensis [Metz 2000]
- pea; Pisum sativum [Vioque 1997]
- acrM (Q8RR58); Acinetobacter sp., Acinetobacter sp. M-1 [Ishige 2002]
- FAR1 (D9MWM7) (honey bee); Apis mellifera [Teerawanichpan 2010]
- FAR6 (B9TSP7), FAR2 (Q08891), FAR8 (Q1PEI6), FAR1 (Q39152), FAR3 (Q93ZB9); Arabidopsis thaliana [Doan 2009]
Names used:
- acyl-CoA reductase; Simmondsia chinensis [Kalscheuer 2006]
- AmFAR1; Apis mellifera [Teerawanichpan 2010]
- CER4; Arabidopsis thaliana [Doan 2009]
- CpFAS1-R; Cryptosporidium parvum [Zhu 2010]
- FACoAR; Marinobacter nauticus [Willis 2011]
- FAR1; Arabidopsis thaliana [Doan 2009]
- FAR2; Arabidopsis thaliana [Doan 2009]
- FAR3; Arabidopsis thaliana [Doan 2009]
- FAR6; Arabidopsis thaliana [Doan 2009]
- FAR8; Arabidopsis thaliana [Doan 2009]
- fatty acyl-CoA reductase; Marinobacter nauticus, Apis mellifera [Willis 2011, Teerawanichpan 2010]
- fatty acyl-CoA reductase 1; Arabidopsis thaliana [Doan 2009]
- fatty acyl-CoA reductase 2; Arabidopsis thaliana [Doan 2009]
- fatty acyl-CoA reductase 3; Arabidopsis thaliana [Doan 2009]
- fatty acyl-CoA reductase 6; Arabidopsis thaliana [Doan 2009]
- fatty acyl-CoA reductase 8; Arabidopsis thaliana [Doan 2009]

References:
[Wall 1986a] Wall, L.; Meighen, E.A. Subunit structure of the fatty acid reductase complex from Photobacterium phosphoreum (1986), Biochemistry, 25, 4315-4321.
[Riendeau 1982] Riendeau, D.; Rodriguez, A.; Meighen, E. Resolution of the fatty acid reductase from Photobacterium phosphoreum into acyl protein synthetase and acyl-CoA reductase activities. Evidence for an enzyme complex (1982), J. Biol. Chem., 257, 6908-6915.
[Rodriguez 1988] Rodriguez, A.; Wall, L.; Raptis, S.; Zarkadas, C.G.; Meighen, E. Different sites for fatty acid activation and acyl transfer by the synthetase subunit of fatty acid reductase: acylation of a cysteinyl residue (1988), Biochim. Biophys. Acta, 964, 266-275.
[Wang 1995] Wang, X.; Kolattukudy, P.E. Solubilization, purification and characterization of fatty acyl-CoA reductase from duck uropygial gland (1995), Biochem. Biophys. Res. Commun., 208, 210-215.
[Lee 1997] Lee, C.Y.; Meighen, E.A. Cysteine-286 as the site of acylation of the lux-specific fatty acyl-CoA reductase (1997), Biochim. Biophys. Acta, 1338, 215-222.
[Vioque 1997] Vioque, J.; Kolattukudy, P.E. Resolution and purification of an aldehyde-generating and an alcohol-generating fatty acyl-CoA reductase from pea leaves (Pisum sativum L.) (1997), Arch. Biochem. Biophys., 340, 64-72.
[Ishige 2002] Ishige, T.; Tani, a.; Takabe, K.; Kawasaki, K.; Sakai, Y.; Kato, N. Wax ester production from n-alkanes by Acinetobacter sp. strain M-1: ultrastructure of cellular inclusions and role of acyl coenzyme A reductase (2002), Appl. Environ. Microbiol., 68, 1192-1195.
[Metz 2000] Metz, J.G.; Pollard, M.R.; Anderson, L.; Hayes, T.R.; Lassner, M.W. Purification of a jojoba embryo fatty acyl-coenzyme A reductase and expression of its cDNA in high erucic acid rapeseed (2000), Plant Physiol., 122, 635-644.
[Wall 1989] Wall, L.; Meighen, E. Covalent reaction of cerulenin at the active site of acyl-CoA reductase of Photobacterium phosphoreum (1989), Biochem. Cell Biol., 67, 163-167.
[Rodriguez 1986] Rodriguez, A.; Wall, L.; Riendeau, D.; Meighen, E. Fatty acid reductase from Photobacterium phosphoreum (1986), Methods Enzymol., 133, 172-182.
[Wall 1986b] Wall, L.; Rodriguez, A.; Meighen, E. Intersubunit transfer of fatty acyl groups during fatty acid reduction (1986), J. Biol. Chem., 261, 15981-15988.
[Rodriguez 1983] Rodriguez, A.; Riendeau, D.; Meighen, E. Purification of the acyl coenzyme A reductase component from a complex responsible for the reduction of fatty acids in bioluminescent bacteria. Properties and acyltransferase activity (1983), J. Biol. Chem., 258, 5233-5237.
[Riendeau 1981] Riendeau, D.; Meighen, E. Fatty acid reductase in bioluminescent bacteria. Resolution from aldehyde reductases and characterization of the aldehyde product (1981), Can. J. Biochem., 59, 440-446.
[Kalscheuer 2006] Kalscheuer, R.; Stoeveken, T.; Luftmann, H.; Malkus, U.; Reichelt, R.; Steinbuechel, A. Neutral lipid biosynthesis in engineered Escherichia coli: jojoba oil-like wax esters and fatty acid butyl esters (2006), Appl. Environ. Microbiol., 72, 1373-1379.
[Doan 2009] Doan, T.T.; Carlsson, A.S.; Hamberg, M.; Buelow, L.; Stymne, S.; Olsson, P. Functional expression of five Arabidopsis fatty acyl-CoA reductase genes in Escherichia coli (2009), J. Plant Physiol., 166, 787-796.
[Willis 2011] Willis, R.M.; Wahlen, B.D.; Seefeldt, L.C.; Barney, B.M. Characterization of a fatty acyl-CoA reductase from Marinobacter aquaeolei VT8: a bacterial enzyme catalyzing the reduction of fatty acyl-CoA to fatty alcohol (2011), Biochemistry, 50, 10550-10558.
[Zhu 2010] Zhu, G.; Shi, X.; Cai, X. The reductase domain in a Type i fatty acid synthase from the apicomplexan Cryptosporidium parvum: Restricted substrate preference towards very long chain fatty acyl thioesters (2010), BMC Biochem., 11, 46.
[Hofvander 2011] Hofvander, P.; Doan, T.T.; Hamberg, M. A prokaryotic acyl-CoA reductase performing reduction of fatty acyl-CoA to fatty alcohol (2011), FEBS Lett., 585, 3538-3543.
[Teerawanichpan 2010] Teerawanichpan, P.; Robertson, A.J.; Qiu, X. A fatty acyl-CoA reductase highly expressed in the head of honey bee (Apis mellifera) involves biosynthesis of a wide range of aliphatic fatty alcohols (2010), Insect Biochem. Mol. Biol., 40, 641-649.